A KEGG ortholog group

Pathways:
Viral genome structure (map03230)
Influenza A (map05164)

Networks:
Influenza A virus (IAV) (nt06170)
RLR signaling (nt06519)
Apoptosis (nt06524)
IAV PB1-F2/PB2 to RIG-I-like receptor signaling pathway (N00732)
IAV PB1-F2/PB2 to RIG-I-like receptor signaling pathway (N00734)
IAV PB1-F2 to intrinsic apoptotic pathway (N00745)

Functional classification:
KEGG Orthology (KO) > Brite Hierarchies > Viral protein families > Viral proteins
Viral proteins > -ssRNA viruses > Influenza virus

This ortholog is Influenza A virus protein PB1-F2.
KEGG ortholog K19397
Symbol: PB1F2

Cross-references:
TC: 1.A.102.1.1

References:
Varga ZT et al. The influenza virus protein PB1-F2 inhibits the induction of type I interferon at the level of the MAVS adaptor protein. PLoS Pathog 7:e1002067 (2011) doi:10.1371/journal.ppat.1002067
